One subsystem of iS_1188, a genome-scale metabolic model of Shigella flexneri 2a str. 2457T: 8 reactions and 7 genes.

1. FAD reductase, EC 1.5.1.37, 1.5.1.36, 1.5.1.45
   FAD + H+ + NADH => FADH2 + NAD+  (cytosol)
   Genes: hpaC

2. 4 hydroxyphenylacetate 3 monooxygenase nadh, EC 1.14.14.9
   4-Hydroxyphenylacetate + H+ + NADH + O2 => 3-4-Dihydroxyphenylacetate + H2O + NAD+  (cytosol)
   Genes: hpaC

3. 3 4 dihydroxyphenylacetate 2 3 dioxygenase, EC 1.13.11.15
   3-4-Dihydroxyphenylacetate + O2 => 2-Hydroxy-5-carboxymethylmuconate-Semialdehyde + H+  (cytosol)
   Genes: hpaD

4. 4 carboxy 2 hydroxymuconate 6 semialdehyde dehydrogenase, EC 1.1.1.312, 1.2.1.60
   2-Hydroxy-5-carboxymethylmuconate-Semialdehyde + H2O + NAD+ => 5-Carboxymethyl-2-hydroxymuconate + 2 H+ + NADH  (cytosol)
   Genes: hpaE

5. 5 carboxymethyl 2 hydroxymuconate delta isomerase, EC 5.3.3.10
   5-Carboxymethyl-2-hydroxymuconate => 5-Carboxy-2-oxohept-3-enedioate  (cytosol)
   Genes: hpaF

6. 5 carboxy 2 oxohept 3 enedioate decarboxylation
   5-Carboxy-2-oxohept-3-enedioate + H+ => 2-Hydroxyhepta-2-4-dienedioate + CO2  (cytosol)
   Genes: hpaG

7. 2hh24dd hydratase
   2-Hydroxyhepta-2-4-dienedioate + H2O => 4-Hydroxy-2-ketopimelate  (cytosol)
   Genes: hpaH

8. 4h2kpi Lyase, EC 4.1.2.52
   4-Hydroxy-2-ketopimelate => Pyruvate + Succinic semialdehyde  (cytosol)
   Genes: hpaI

Subsystem: 4 hydroxyphenylacetate catabolism